Protoporphyrin-IX biosynthesis in Staphylococcus aureus (strain USA300 / TCH1516)

Class: Porphyrin-containing compound metabolism

Sub-pathway: 5-aminolevulinate from L-glutamyl-tRNA(Glu)
Step 1 of 2: Glutamyl-tRNA reductase, gene hemA (USA300HOU_1664), UniProt A8Z2J3, EC 1.2.1.70
  (S)-4-amino-5-oxopentanoate + tRNA(Glu) + NADP(+) = L-glutamyl-tRNA(Glu) + NADPH + H(+) [RHEA:12344]
  Evidence for the pathway: by sequence model
Step 2 of 2: Glutamate-1-semialdehyde 2,1-aminomutase 1, gene hemL1 (USA300HOU_1659), UniProt A8Z2I8, EC 5.4.3.8
  (S)-4-amino-5-oxopentanoate = 5-aminolevulinate [RHEA:14265]
  Cofactors: pyridoxal 5'-phosphate
  Location: Cytoplasm
  Evidence for the pathway: by sequence model
Step 2 of 2: Glutamate-1-semialdehyde 2,1-aminomutase 2, gene hemL2 (USA300HOU_1859), UniProt A8YY36, EC 5.4.3.8
  (S)-4-amino-5-oxopentanoate = 5-aminolevulinate [RHEA:14265]
  Cofactors: pyridoxal 5'-phosphate
  Location: Cytoplasm
  Evidence for the pathway: by sequence model

Sub-pathway: coproporphyrinogen-III from 5-aminolevulinate
Step 2 of 4: Porphobilinogen deaminase, gene hemC (USA300HOU_1662), UniProt A8Z2J1, EC 2.5.1.61
  4 porphobilinogen + H2O = hydroxymethylbilane + 4 NH4(+) [RHEA:13185]
  Cofactors: dipyrromethane
  Function: Tetrapolymerization of the monopyrrole PBG into the hydroxymethylbilane pre-uroporphyrinogen in several discrete steps.
  Evidence for the pathway: by sequence model
Step 4 of 4: Uroporphyrinogen decarboxylase, gene hemE (USA300HOU_1825), UniProt A8YY02, EC 4.1.1.37
  uroporphyrinogen III + 4 H(+) = coproporphyrinogen III + 4 CO2 [RHEA:19865]
  Location: Cytoplasm
  Function: Catalyzes the decarboxylation of four acetate groups of uroporphyrinogen-III to yield coproporphyrinogen-III.
  Evidence for the pathway: by sequence model
